Organism: Mycobacterium tuberculosis H37Rv
Source: CoryneRegNet 7

Activated targets (1):
Operon starting at Rv1354c
  - Rv1356c, hypothetical protein: experimental (Minch et al. 2015), PMID 25581030

Repressed targets (1):
Operon starting at Rv3302c
  - lpdA (Rv3303c), NAD(P)H quinone reductase LpdA: experimental (Minch et al. 2015), PMID 25581030

Regulon: Rv2989 regulon
Regulator gene: transcriptional regulator
